# PUF60 mutation
KEGG variant 22827v1, Homo sapiens
Type: Loss of function
Gene: PUF60  poly(U) binding splicing factor 60

[Variations]
- mutations; OmimVar: 604819

[Networks]
- Spliceosome (nt06547)

[Diseases]
- Verheij syndrome (H01800)

[References]
- Santos-Simarro F et al. Eye coloboma and complex cardiac malformations belong to the clinical spectrum of PUF60 variants. Clin Genet 92:350-351 (2017) doi:10.1111/cge.12965
